Organism: Homo sapiens

Regulation collected from pathway and interaction resources:
1. AR (Androgen receptor) regulates transcription of [this gene product] [HTRIdb; PMID 20610535]
2. FOXP3 (Forkhead box protein P3) regulates transcription of [this gene product] [HTRIdb; PMID 20554955]
3. Binding partners, no direction known: APPBP2 [HPRD, HuRI, IntAct, SPIKE; PMID 16189514, 25416956, 32296183]; RPF2 [HINT, IntAct; PMID 33961781, 37410842, 37491604, 30021884]

Intercellular roles and location: intracellular

Target: RRS1
Identifier: Q15050
Protein name: Ribosome biogenesis regulatory protein homolog